Text mining of the figure suggests these Homo sapiens genes: PDE5A, MTG1, SGCB, GUCY1A2, GUCY1A1, GUCY1B1, GUCY1B2, NT5C2, PRKG1

Caption: The mechanism of action of phosphodiesterase type 5 (PDE5). Guanosine triphosphate (GTP) is converted into cyclic guanosine monophosphate (cGMP) by soluble guanylyl cyclase (sGC) in response to nitric oxide (NO) signaling. cGMP activates protein kinase G (PKG), which regulates downstream processes such as calcium (Ca2+) handling and smooth muscle relaxation. PDE5 hydrolyzes cGMP into guanosine monophosphate (5′-GMP), thereby terminating the cGMP-mediated signaling pathway. This regulation maintains the balance of cyclic nucleotide signaling essential for vascular and reproductive physiology. Created in BioRender (https://BioRender.com/c37c727, accessed on 13 January 2025)
Paper: Phosphodiesterase Type 5 Inhibitors in Male Reproduction: Molecular Mechanisms and Clinical Implications for Fertility Management. Aris Kaltsas, et al. Cells. 2025 Jan;14(2). PMC11763789, F1
Pathway figure: Mechanism of action of phosphodiesterase type 5 (PDE5)
